Pathway figure: Elucidation of Final Steps of the Marineosins Biosynthetic Pathway through Identification and Characterization of the Corresponding Gene Cluster
Paper: Elucidation of Final Steps of the Marineosins Biosynthetic Pathway through Identification and Characterization of the Corresponding Gene Cluster. Shaimaa M. Salem, et al. J Am Chem Soc. 2014 Mar 26;136(12):4565-4574. PMC3985843, S1

Caption: Red color is for parts of the structure derived from acetate; green, from glycine and l-serine; blue, from l-proline. A = adenylation domain, KS = ketide synthase, AT = acyltransferase, GT = glycine transferase, ST = serine transferase, HBP = 4-hydroxy-5-hydroxymethyl-2,2′-bipyrrole, 2-UP = 2-undecylpyrrole subunit, MBC = 4-methoxy-[2,2′-bipyrrole]-5-carboxaldehyde subunit.
